Cytochrome P450 2D6 (CYP2D6, UniProt P10635)

Organism: Homo sapiens
EC: 1.14.14.1

Function
Responsible for the metabolism of many drugs and environmental chemicals that it oxidizes. It is involved in the metabolism of drugs such as antiarrhythmics, adrenoceptor antagonists, and tricyclic antidepressants.

Reactions catalysed
Acetaminophen + NAD => NAPQI + NADH